brigatinib-resistant ALK mutants

Organism: Homo sapiens
Source: Reactome R-HSA-9717319

Brigatinib is a second generation tyrosine kinase inhibitor with activity against ALK. This pathway describes ALK mutants that are resistant to inhibition by brigatinib (reviewed in Della Corte et al, 2018; Roskoski, 2013; Lin and Pao, 2017; Hallberg and Palmer, 2013).
PMID: 29455642, 24060861, 28122866, 23201355

Parent pathway: Drug resistance of ALK mutants

Steps:

(1) brigatinib-resistant ALK mutants don't bind brigatinib
Failed reaction: it does not take place, and no products form. Normal inputs: brigatinib-resistant ALK mutants [plasma membrane] + AP26113 [cytosol]
The following ALK mutants show resistance to brigatinib:
ALK L1122V: Ceccon et al, 2015
ALK I1171N: Ceccon et al, 2013
ALK 1171S: Amin et al, 2016
ALK I1171T: Katayama et al, 2021 (moderate)
ALK L1196M: Sharma et al, 2019; Ceccon et al, 2015 (moderate)
ALK L1198F: Ceccon et al, 2015
ALK G1202R: Sharma et al, 2019; Gainor et al, 2016
ALK D1203N: Gainor et al, 2016
ALK S1206C: Ceccon et al, 2015
Where:
  brigatinib-resistant ALK mutants = any of ALK L1122V dimer, ALK I1171N dimer, ALK I1171S dimer, ALK I1171T dimer, ALK L1196M dimer, ALK L1198F dimer, ALK G1202R dimer, ALK D1203N dimer
  ALK L1122V dimer = complex of 2 ALK L1122V
  ALK I1171N dimer = complex of 2 ALK I1171N
  ALK I1171S dimer = complex of 2 ALK I1171S
  ALK I1171T dimer = complex of 2 ALK I1171T
  ALK L1196M dimer = complex of 2 ALK L1196M
  ALK L1198F dimer = complex of 2 ALK L1198F
  ALK G1202R dimer = complex of 2 ALK G1202R
  ALK D1203N dimer = complex of 2 ALK D1203N
  AP26113 = brigatinib [Guide to Pharmacology:7741]
PMID: 25228534, 27009859, 27432227, 23239810, 25421750, 31668326

Genes (1): ALK